methyl tert-butyl ether
Danio rerio, Comparative Toxicogenomics Database, MeSH C043243

Methyl tert-butyl ether affects the expression of mRNA:
- acer1, ak1, aldh8a1, aldocb, anapc15, ankrd27, ankrd9, apoa1a, apoa4b.1, apoba, arhgef28a, arl6ip5a, arrdc2, asphd2, atp6v1aa, avp, bhmt, bmp5, c3a.1, camk1ga, CAPN2, casd1, cav1, ccdc83, ccn1, cdk13, cdk5rap3, cebpa, CELA1, CELA2A, CES1D, cfd, cfi, chmp2a, CLDN9, clptm1l, clybl, cnr1, cog2, col1a2, copz2, cox6b1, cpa1, ctsc, cyp11a1.1, decr1, dpp4, dpp7, egln3, eipr1, elovl5, enah, enpp6, epcam, erich3, etnppl, exosc5, f9a, fabp2, fabp3, fahd2a, fem1c, fga, fgb, fgg, fitm2, g6pc1a.1, gamt, GCSH, gng3, GPM6A, GPX4, gstt1a, qtman, hao1, junba, krt17, LYZL2, mffa, mlec, mthfd1b, mvp, MYH4, nbr1a, ndufaf4, nectin3b, npl, OCM, paics, pcxb, pcbd1, pdca, pepd, per2, phlda3, plg, prph, prxl2b, psme1, ptenb, ralgps2, rasd1, rbp4, rem1, reps1, rgs12b, rida, riok1, RPS27, rrm2b, S100A4, sh3bgr, slc12a8, slc35f6, SLC37A4, slc38a7, smarca5, snai2, soat1, spats2, spdya, thrb, tmem263, tmod4, TMPRSS13, TNNT3, TRAF2, tspan1, ttk, txna, unc119a1, urb2, usp37, vwa5a, wls, zftraf1 (PMID 24128854)

Methyl tert-butyl ether results in decreased expression of mRNA:
- egln3, FBP1, hif1aa, kdrl, npc2.1, serpina1, TF (PMID 24128854)
- kdr, vegfaa, vegfc (PMID 21684239)

Methyl tert-butyl ether results in increased expression of mRNA:
- acp5a, ctsba, ctssl (PMID 24128854)

Interactions in context:
- methyl tert-butyl ether inhibits the reaction [VHL mutant form results in increased expression of HIF1AA mRNA] (PMID 24128854)
- VHL mutant form inhibits the reaction [methyl tert-butyl ether results in decreased expression of KDRL mRNA] (PMID 24128854)
- VEGFAA protein inhibits the reaction [methyl tert-butyl ether results in decreased expression of VEGFC mRNA] (PMID 24128854)
- VHL mutant form inhibits the reaction [methyl tert-butyl ether results in decreased expression of VEGFAA mRNA] (PMID 24128854)
- VHL mutant form inhibits the reaction [methyl tert-butyl ether results in decreased expression of VEGFC mRNA] (PMID 24128854)

Effects on cell and tissue processes:
- methyl tert-butyl ether affects angiogenesis, in Embryonic Structures (PMID 22609741)
- methyl tert-butyl ether results in decreased angiogenesis (PMID 24128854)
- methyl tert-butyl ether affects vasculogenesis (PMID 24128854)
- VEGFAA protein inhibits the reaction [methyl tert-butyl ether affects vasculogenesis] (PMID 24128854)
